One subsystem of iETEC_1333, a genome-scale metabolic model of Escherichia coli ETEC H10407: 38 reactions and 29 genes.

1. D-alanine-D-alanine dipeptidase, EC 3.4.13.22
   D-Alanyl-D-alanine + H2O → 2 D-Alanine  (cytosol)
   Genes: ETEC_1558

2. Murein L,D-endopeptidase (murein3px3p) (periplasm)
   H2O + Two disacharide linked murein units, tripeptide crosslinked tripeptide (A2pm->A2pm) (middle of chain) → Two linked disacharide tripeptide murein units (uncrosslinked, middle of chain)  (periplasm)

3. Murein lytic transglycosylase (murein3p3p) (periplasm)
   Two linked disacharide tripeptide murein units (uncrosslinked, middle of chain) → 2 N-Acetyl-D-glucosamine(anhydrous)N-Acetylmuramyl-tripeptide  (periplasm)
   Genes: emtA or ETEC_3153 or ETEC_2715 or ETEC_4747 or ETEC_3003 or ETEC_2892

4. N-Acetyl-D-glucosamine(anhydrous)N-Acetylmuramyl-tripeptide amidase (periplasm)
   N-Acetyl-D-glucosamine(anhydrous)N-Acetylmuramyl-tripeptide + H2O → L-alanine-D-glutamate-meso-2,6-diaminoheptanedioate + N-Acetyl-D-glucosamine(anhydrous)N-Acetylmuramic acid  (periplasm)
   Genes: ETEC_2548 or ETEC_3004 or ETEC_4515

5. Tripeptide (LalaDgluMdap) transport via ABC system (periplasm)
   L-alanine-D-glutamate-meso-2,6-diaminoheptanedioate [periplasm] + ATP [cytosol] + H2O [cytosol] → L-alanine-D-glutamate-meso-2,6-diaminoheptanedioate [cytosol] + ADP [cytosol] + H+ [cytosol] + Phosphate [cytosol]
   Genes: ETEC_1434 and ETEC_1346 and ETEC_1347 and ETEC_1348 and ETEC_1349

6. L-alanyl-gamma-D-glutamyl-meso-diaminopimelate hydrolase
   L-alanine-D-glutamate-meso-2,6-diaminoheptanedioate + H2O → Meso-2,6-Diaminoheptanedioate + L-alanine-D-glutamate  (cytosol)
   Genes: ETEC_1430

7. L-alanyl-gamma-glutamate epimerase, EC 5.1.1.20
   L-alanine-D-glutamate ⇌ L-alanine-L-glutamate  (cytosol)
   Genes: ETEC_1429

8. L-alanyl-gamma-L-glutamate peptidase, EC 3.4.13.18
   L-alanine-L-glutamate + H2O → L-Alanine + L-Glutamate  (cytosol)
   Genes: ETEC_0260

9. UDP-N-acetylmuramate:L-alanyl-gamma-D-glutamyl-meso-diaminopimelate ligase
   L-alanine-D-glutamate-meso-2,6-diaminoheptanedioate + ATP + UDP-N-acetylmuramate → ADP + H+ + Phosphate + UDP-N-acetylmuramoyl-L-alanyl-D-gamma-glutamyl-meso-2,6-diaminopimelate  (cytosol)
   Genes: ETEC_4581

10. GlcNAc-anhMurNAc transport in via proton symport (periplasm)
   N-Acetyl-D-glucosamine(anhydrous)N-Acetylmuramic acid [periplasm] + H+ [periplasm] → N-Acetyl-D-glucosamine(anhydrous)N-Acetylmuramic acid [cytosol] + H+ [cytosol]
   Genes: ETEC_0486

11. N-Acetyl-D-glucosamine(anhydrous)N-Acetylmuramyl beta -1,4-N-acetylglucosaminidase
   N-Acetyl-D-glucosamine(anhydrous)N-Acetylmuramic acid + H2O → N-Acetyl-D-glucosamine + 1,6-anhydrous-N-Acetylmuramate  (cytosol)
   Genes: ETEC_1172

12. N-acetylglucosamine kinase, EC 2.7.1.59
   N-Acetyl-D-glucosamine + ATP → N-Acetyl-D-glucosamine 6-phosphate + ADP + H+  (cytosol)
   Genes: ETEC_1184

13. 1,6-anhydrous-N-Acetylmuramate kinase
   1,6-anhydrous-N-Acetylmuramate + ATP + H2O → N-acetylmuramate 6-phosphate + ADP + H+  (cytosol)
   Genes: ETEC_1675

14. GlcNAc-anhMurNAc tripeptide transport in via proton symport (periplasm)
   N-Acetyl-D-glucosamine(anhydrous)N-Acetylmuramyl-tripeptide [periplasm] + H+ [periplasm] → N-Acetyl-D-glucosamine(anhydrous)N-Acetylmuramyl-tripeptide [cytosol] + H+ [cytosol]
   Genes: ETEC_0486

15. N-Acetyl-D-glucosamine(anhydrous)N-Acetylmuramyl-tripeptide amidase
   N-Acetyl-D-glucosamine(anhydrous)N-Acetylmuramyl-tripeptide + H2O → L-alanine-D-glutamate-meso-2,6-diaminoheptanedioate + N-Acetyl-D-glucosamine(anhydrous)N-Acetylmuramic acid  (cytosol)
   Genes: ETEC_0106

16. N-Acetyl-D-glucosamine(anhydrous)N-Acetylmuramyl-tripeptide beta -1,4-N-acetylglucosaminidase
   N-Acetyl-D-glucosamine(anhydrous)N-Acetylmuramyl-tripeptide + H2O → N-Acetyl-D-glucosamine + 1,6-anhydrous-N-Acetylmuramyl-tripeptide  (cytosol)
   Genes: ETEC_1172

17. Anhydrous-N-Acetylmuramyl-tripeptide amidase
   1,6-anhydrous-N-Acetylmuramyl-tripeptide + H2O → L-alanine-D-glutamate-meso-2,6-diaminoheptanedioate + 1,6-anhydrous-N-Acetylmuramate  (cytosol)
   Genes: ETEC_0106

18. Murein L,D-endopeptidase (murein5px3p) (periplasm)
   H2O + Two disacharide linked murein units, pentapeptide corsslinked tripeptide (A2pm->A2pm) (middle of chain) → Two linked disacharide pentapeptide and tripeptide murein units (uncrosslinked, middle of chain)  (periplasm)

19. Murein D,D-endopeptidase (murein3px4p) (periplasm)
   H2O + Two disacharide linked murein units, tripeptide crosslinked tetrapeptide (A2pm->D-ala) (middle of chain) → Two linked disacharide tetrapeptide and tripeptide murein units (uncrosslinked, middle of chain)  (periplasm)
   Genes: ETEC_3447 or ETEC_2464 or ETEC_2270

20. Murein lytic transglycosylase (murein4p3p) (periplasm)
   Two linked disacharide tetrapeptide and tripeptide murein units (uncrosslinked, middle of chain) → N-Acetyl-D-glucosamine(anhydrous)N-Acetylmuramyl-tripeptide + N-Acetyl-D-glucosamine(anhydrous)N-Acetylmuramyl-tetrapeptide  (periplasm)
   Genes: emtA or ETEC_2715 or ETEC_3153 or ETEC_4747 or ETEC_3003 or ETEC_2892

21. N-Acetyl-D-glucosamine(anhydrous)N-Acetylmuramyl-tetrapeptide amidase (periplasm)
   N-Acetyl-D-glucosamine(anhydrous)N-Acetylmuramyl-tetrapeptide + H2O → L-alanine-D-glutamate-meso-2,6-diaminoheptanedioate-D-alanine + N-Acetyl-D-glucosamine(anhydrous)N-Acetylmuramic acid  (periplasm)
   Genes: ETEC_2548 or ETEC_3004 or ETEC_4515

22. Tetrapeptide L,D-carboxypeptidase (periplasm)
   L-alanine-D-glutamate-meso-2,6-diaminoheptanedioate-D-alanine + H2O → L-alanine-D-glutamate-meso-2,6-diaminoheptanedioate + D-Alanine  (periplasm)

23. Tetrapeptide (LalaDgluMdapDala) transport via ABC system (periplasm)
   L-alanine-D-glutamate-meso-2,6-diaminoheptanedioate-D-alanine [periplasm] + ATP [cytosol] + H2O [cytosol] → L-alanine-D-glutamate-meso-2,6-diaminoheptanedioate-D-alanine [cytosol] + ADP [cytosol] + H+ [cytosol] + Phosphate [cytosol]
   Genes: ETEC_1345 and ETEC_1346 and ETEC_1347 and ETEC_1348 and ETEC_1349

24. Tetrapeptide L,D-carboxypeptidase
   L-alanine-D-glutamate-meso-2,6-diaminoheptanedioate-D-alanine + H2O → L-alanine-D-glutamate-meso-2,6-diaminoheptanedioate + D-Alanine  (cytosol)
   Genes: ETEC_1296

25. UDP-N-acetylmuramate:L-alanyl-gamma-D-glutamyl-meso-diaminopimelate-D-alanine ligase
   L-alanine-D-glutamate-meso-2,6-diaminoheptanedioate-D-alanine + ATP + UDP-N-acetylmuramate → ADP + H+ + Phosphate + UDP-N-acetylmuramoyl-L-alanyl-D-gamma-glutamyl-meso-2,6-diaminopimelate-D-alanine  (cytosol)
   Genes: ETEC_4581

26. UDP-N-acetylmuramoyl-L-alanyl-D-gamma-glutamyl-meso-2,6-diaminopimelate-D-alanine L,D-carboxypeptidase
   H2O + UDP-N-acetylmuramoyl-L-alanyl-D-gamma-glutamyl-meso-2,6-diaminopimelate-D-alanine → D-Alanine + UDP-N-acetylmuramoyl-L-alanyl-D-gamma-glutamyl-meso-2,6-diaminopimelate  (cytosol)
   Genes: ETEC_1296

27. N-Acetyl-D-glucosamine(anhydrous)N-Acetylmuramyl-tetrapeptide L,D-carboxypeptidase (periplasmic)
   N-Acetyl-D-glucosamine(anhydrous)N-Acetylmuramyl-tetrapeptide + H2O → D-Alanine + N-Acetyl-D-glucosamine(anhydrous)N-Acetylmuramyl-tripeptide  (periplasm)

28. GlcNAc-anhMurNAc tetrapeptide transport in via proton symport (periplasm)
   N-Acetyl-D-glucosamine(anhydrous)N-Acetylmuramyl-tetrapeptide [periplasm] + H+ [periplasm] → N-Acetyl-D-glucosamine(anhydrous)N-Acetylmuramyl-tetrapeptide [cytosol] + H+ [cytosol]
   Genes: ETEC_0486

29. N-Acetyl-D-glucosamine(anhydrous)N-Acetylmuramyl-tetrapeptide amidase
   N-Acetyl-D-glucosamine(anhydrous)N-Acetylmuramyl-tetrapeptide + H2O → L-alanine-D-glutamate-meso-2,6-diaminoheptanedioate-D-alanine + N-Acetyl-D-glucosamine(anhydrous)N-Acetylmuramic acid  (cytosol)
   Genes: ETEC_0106

30. N-Acetyl-D-glucosamine(anhydrous)N-Acetylmuramyl-tetrapeptide L,D-carboxypeptidase
   N-Acetyl-D-glucosamine(anhydrous)N-Acetylmuramyl-tetrapeptide + H2O → D-Alanine + N-Acetyl-D-glucosamine(anhydrous)N-Acetylmuramyl-tripeptide  (cytosol)
   Genes: ETEC_1296

31. N-Acetyl-D-glucosamine(anhydrous)N-Acetylmuramyl-tetrapeptide beta -1,4-N-acetylglucosaminidase
   N-Acetyl-D-glucosamine(anhydrous)N-Acetylmuramyl-tetrapeptide + H2O → N-Acetyl-D-glucosamine + 1,6-anhydrous-N-Acetylmuramyl-tetrapeptide  (cytosol)
   Genes: ETEC_1172

32. Anhydrous-N-Acetylmuramyl-tetrapeptide amidase
   1,6-anhydrous-N-Acetylmuramyl-tetrapeptide + H2O → L-alanine-D-glutamate-meso-2,6-diaminoheptanedioate-D-alanine + 1,6-anhydrous-N-Acetylmuramate  (cytosol)
   Genes: ETEC_0106

33. Anhydrous-N-Acetylmuramyl-tetrapeptide L,D-carboxypeptidase
   1,6-anhydrous-N-Acetylmuramyl-tetrapeptide + H2O → D-Alanine + 1,6-anhydrous-N-Acetylmuramyl-tripeptide  (cytosol)
   Genes: ETEC_1296

34. Murein D,D-endopeptidase (murein5px4p) (periplasm)
   H2O + Two disacharide linked murein units, pentapeptide crosslinked tetrapeptide (A2pm->D-ala) (middle of chain) → Two linked disacharide pentapeptide and tetrapeptide murein units (uncrosslinked, middle of chain)  (periplasm)
   Genes: ETEC_3447 or ETEC_2464 or ETEC_2270

35. Murein D,D-endopeptidase (murein4px4px4p) (periplasm)
   H2O + Three disacharide linked murein units (tetrapeptide crosslinked tetrapeptide (A2pm->D-ala) & tetrapeptide corsslinked tetrapeptide (A2pm->D-ala)) (middle of chain) → Three disacharide linked murein units (tetrapeptide crosslinked tetrapeptide (A2pm->D-ala), one uncrosslinked tetrapaptide) (middle of chain)  (periplasm)
   Genes: ETEC_3447 or ETEC_2464 or ETEC_2270

36. Murein lytic transglycosylase (murein4px4p4p) (periplasm)
   Three disacharide linked murein units (tetrapeptide crosslinked tetrapeptide (A2pm->D-ala), one uncrosslinked tetrapaptide) (middle of chain) → N-Acetyl-D-glucosamine(anhydrous)N-Acetylmuramyl-tetrapeptide + Two disacharide linked murein units, tetrapeptide corsslinked tetrapeptide (A2pm->D-ala) (middle of chain)  (periplasm)
   Genes: ETEC_2892 or emtA or ETEC_3153 or ETEC_2715 or ETEC_4747 or ETEC_3003

37. Murein D,D-endopeptidase (murein4px4p) (periplasm)
   H2O + Two disacharide linked murein units, tetrapeptide corsslinked tetrapeptide (A2pm->D-ala) (middle of chain) → Two linked disacharide tetrapeptide murein units (uncrosslinked, middle of chain)  (periplasm)
   Genes: ETEC_3447 or ETEC_2464 or ETEC_2270

38. Murein lytic transglycosylase (murein4p4p) (periplasm)
   Two linked disacharide tetrapeptide murein units (uncrosslinked, middle of chain) → 2 N-Acetyl-D-glucosamine(anhydrous)N-Acetylmuramyl-tetrapeptide  (periplasm)
   Genes: ETEC_2715 or ETEC_3153 or ETEC_4747 or ETEC_3003 or ETEC_2892 or emtA

Subsystem: Murein Recycling